C2b-C4a:C2b+*-*+O4a:C2b-C2b
KEGG reaction class RC00912 (atom-type changes at the reaction centre, the different atoms and the matched atoms)

[Substrate-product pairs]
  Retinal / beta-Carotene
  Retinal / all-trans-8'-Apo-beta-carotenal
  Zeaxanthin / (3R)-all-trans-3-Hydroxyretinal
  3-Methyl-2-butenal / Torulene
  9'-cis-Neoxanthin / Xanthoxin
  9-cis-Violaxanthin / Xanthoxin
  Xanthoxin / 9-cis-Epoxycarotenoid
  all-trans-8'-Apo-beta-carotenal / (2E,4E,6E)-2,6-Dimethylocta-2,4,6-trienedial

[Reactions]
  beta-Carotene + Oxygen <=> 2 Retinal (R00032)
  9'-cis-Neoxanthin + Oxygen <=> Xanthoxin + C25-Allenic-apo-aldehyde (R06952)
  9-cis-Violaxanthin + Oxygen <=> Xanthoxin + C25-Epoxy-apo-aldehyde (R06953)
  all-trans-8'-Apo-beta-carotenal + Oxygen <=> Retinal + (2E,4E,6E)-2,6-Dimethylocta-2,4,6-trienedial (R09601)
  9-cis-Epoxycarotenoid + Oxygen <=> Xanthoxin + 12'-apo-Carotenal (R09682)
  Torulene + Oxygen <=> 4'-Apo-beta,psi-caroten-4'-al + 3-Methyl-2-butenal (R09782)
  Zeaxanthin + Oxygen <=> (3R)-11-cis-3-Hydroxyretinal + (3R)-all-trans-3-Hydroxyretinal (R10192)

[Pathways]
  Retinol metabolism (rn00830)
  Carotenoid biosynthesis (rn00906)
  Metabolic pathways (rn01100)
  Biosynthesis of secondary metabolites (rn01110)
  Biosynthesis of cofactors (rn01240)

[Orthologs]
  all-trans-8'-apo-beta-carotenal 15,15'-oxygenase [EC:1.13.11.75] (K00464)
  beta-carotene 15,15'-dioxygenase [EC:1.13.11.63] (K00515)
  9-cis-epoxycarotenoid dioxygenase [EC:1.13.11.51] (K09840)
  torulene dioxygenase [EC:1.13.11.59] (K17842)
